MNXR106633: L-citrulline N5-carbamoyldihydrolase

Reaction: CO2 (MNXM13) + NH4(+) (MNXM729302) + L-ornithine (MNXM741175) = 2 H(+) (MNXM1) + L-citrulline (MNXM732471) + H2O (WATER)
Mass and charge balanced.
EC numbers: 3.5.1.20 (citrullinase)

The same reaction in each source database:
- KEGG R00665 (L-citrulline N5-carbamoyldihydrolase): L-Citrulline + H2O <=> L-Ornithine + CO2 + Ammonia
- MetaCyc CITRULLINASE-RXN: L-citrulline + H2O + 2 H+ => L-ornithine + CO2 + ammonium
- Rhea 11940: L-citrulline + H2O + 2 H(+) = L-ornithine + NH4(+) + CO2
- ModelSEED rxn00465 (L-Citrulline N5-carbamoyldihydrolase; Citrullinase; L-citrulline 5-N-carbamoyldihydrolase; L-citrulline N5-carbamoyldihydrolase; R00665; citrulline hydrolase; citrulline ureidase): H2O + 2 H+ + Citrulline = CO2 + NH3 + Ornithine
- ModelSEED rxn32164 (Citrullinase; L-Citrulline N5-carbamoyldihydrolase; L-citrulline 5-N-carbamoyldihydrolase; L-citrulline N5-carbamoyldihydrolase; citrulline hydrolase; citrulline ureidase; rxn220_v): H2O + 2 H+ + Citrulline = CO2 + NH3 + Ornithine
- ModelSEED rxn32350 (Citrullinase; L-Citrulline N5-carbamoyldihydrolase; L-citrulline 5-N-carbamoyldihydrolase; L-citrulline N5-carbamoyldihydrolase; citrulline hydrolase; citrulline ureidase; rxn220_x): H2O + 2 H+ + Citrulline = CO2 + NH3 + Ornithine
- ModelSEED rxn42529: H2O + 2 H+ + Citrulline = CO2 + Ornithine + NH4+
